Reaction catalysed:
- 5,6-dihydroxy-3-methyl-5,6-dihydroquinolin-2(1H)-one + NAD(+) = 5,6-dihydroxy-3-methyl-2-oxo-1,2-dihydroquinoline + NADH + H(+)
Rhea reactions: 5,6-dihydroxy-3-methyl-5,6-dihydroquinolin-2(1H)-one + NAD(+) = 5,6-dihydroxy-3-methyl-2-oxo-1,2-dihydroquinoline + NADH + H(+) (RHEA:24556)

This is EC 1.3.1.65, 5,6-dihydroxy-3-methyl-2-oxo-1,2,5,6-tetrahydroquinoline dehydrogenase.
Class: Oxidoreductases (EC 1.-.-.-) > Acting on the CH-CH group of donors (EC 1.3.-.-) > With NAD(+) or NADP(+) as acceptor (EC 1.3.1.-)
Comments:
- Acts in the reverse direction to form part of the 3-methylquinoline degradation pathway in bacteria.
